KIAA1217
Organism: Homo sapiens
Identifier: Q5T5P2
Protein name: Sickle tail protein homolog

Regulation collected from pathway and interaction resources:
AR (Androgen receptor) represses transcription of KIAA1217 [DoRothEA-A, HTRIdb, ReMap, TFactS, DoRothEA confidence A; PMID 17624924, 20610535]
FOXP3 (Forkhead box protein P3) regulates transcription of KIAA1217 [HTRIdb; PMID 20554955]
Binding partners, no direction known: EXOSC5 [HPRD, SPIKE; PMID 16189514]; FXR2 [HPRD, SPIKE; PMID 16189514, 16713569]; GCC1 [HPRD, SPIKE; PMID 16189514, 16713569]; KRT15 [HPRD, SPIKE; PMID 16189514]; NCK2 [HPRD, SPIKE; PMID 16189514, 16713569]; SORBS3 [HPRD, SPIKE; PMID 16189514, 17145710]; TEX11 [HPRD, SPIKE; PMID 16189514, 16713569]

Intercellular roles and location: intracellular
NetPath pathways: Epidermal growth factor receptor (EGFR)